Left side:
- a 3'-end 2'-deoxyribonucleotide-3'-phosphoglycolate-DNA: GENERIC:19686; reactive part a 3'-end deoxyribonucleotide 3'-phosphoglycolate residue (CHEBI:231894)
- H2O [water]: CHEBI:15377; formula H2O, charge 0; SMILES O
Right side:
- 2-phosphoglycolate [2-phosphonatoglycolate(3−)]: CHEBI:58033; formula C2H2O6P, charge -3; SMILES O=C([O-])COP(=O)([O-])[O-]
- a 3'-end 2'-deoxyribonucleotide-DNA: GENERIC:13863; reactive part 3'-end deoxyribonucleotide residue (CHEBI:138148)
- H(+) [hydron]: CHEBI:15378; formula H, charge 1; SMILES [H+]
Reaction SMILES (left to right): *[C@H]1C[C@H](OP(=O)([O-])OCC(=O)[O-])[C@@H](COP(*)(=O)[O-])O1.[H]O[H]>>O=C([O-])COP(=O)([O-])[O-].*[C@H]1C[C@H](O)[C@@H](COP(*)(=O)[O-])O1.[H+]
Status: approved, chemically balanced.

Enzymes curated in Swiss-Prot (6 proteins, 6 organisms):
- Homo sapiens (Human): APEX1, DNA repair nuclease/redox regulator APEX1 (P27695; physiological direction left-to-right; experimental; PMID:7516064)
- Mus musculus (Mouse): Apex1, DNA repair nuclease/redox regulator APEX1 (P28352; physiological direction left-to-right; by similarity)
- Pan paniscus (Pygmy chimpanzee) (Bonobo): APEX1, DNA repair nuclease/redox regulator APEX1 (A1YFZ3; physiological direction left-to-right; by similarity)
- Pan troglodytes (Chimpanzee): APEX1, DNA repair nuclease/redox regulator APEX1 (A2T6Y4; physiological direction left-to-right; by similarity)
- Pongo pygmaeus (Bornean orangutan): APEX1, DNA repair nuclease/redox regulator APEX1 (A2T7I6; physiological direction left-to-right; by similarity)
- Rattus norvegicus (Rat): Apex1, DNA repair nuclease/redox regulator APEX1 (P43138; physiological direction left-to-right; by similarity)

Literature: PMID:7516064

These participants make up RHEA:81467: a 3'-end 2'-deoxyribonucleotide-3'-phosphoglycolate-DNA + H2O = 2-phosphoglycolate + a 3'-end 2'-deoxyribonucleotide-DNA + H(+)
Cross-references: EcoCyc RXN-20429; MetaCyc RXN-20429
